FBXW4: pathway-derived functional interactions
Reactome functional interaction network. Organism: Homo sapiens.

- FBXW4 acts on [catalysis, same complex, shared input] UBE2A.
- FBXW4 acts on and is acted on by [catalysis, same complex, shared input] CCDC22, COMMD1, CUL1, DCUN1D3, RBX1, RPS27A, SKP1, UBA52, UBB, UBC.
- FBXW4 acts on and is acted on by [catalysis, shared input] BTRC, CCNF, DTX3L, FBXL12, FBXL13, FBXL14, FBXL15, FBXL16, FBXL18, FBXL19, FBXL20, FBXL21P, FBXL22, FBXL3, FBXL4, FBXL5, FBXL7, FBXL8, FBXO10, FBXO11, FBXO15, FBXO17, FBXO2, FBXO21, FBXO22, FBXO27, FBXO30, FBXO31, FBXO32, FBXO4, FBXO40, FBXO41, FBXO44, FBXO6, FBXO7, FBXO9, FBXW10, FBXW11, FBXW12, FBXW2, FBXW5, FBXW7, FBXW8, FBXW9, HECTD2, HERC5, HERC6, HUWE1, LMO7, LONRF1, MIB2, MYLIP, NEDD4L, RBBP6, RBCK1, RLIM, RNF114, RNF115, RNF144B, RNF19A, RNF19B, RNF213, RNF217, SIAH1, SIAH2, SKP2, SMURF2, SPSB1, TRIM21, TRIM36, TRIM69, TRIP12, UBR2, UNKL, WSB1, ZNRF1, ZNRF2.
- FBXW4 is acted on by [catalysis, inhibition, same complex, shared input] DCUN1D1, NEDD8, UBE2M.
- FBXW4 is acted on by [catalysis] COPS2, COPS3, COPS4, COPS5, COPS6, COPS7A, COPS7B, COPS8, GPS1.
- FBXW4 is functionally linked, without direction, to [same complex, shared input] CAND1.